Disease: Osteoarthritis with mild chondrodysplasia
KEGG disease H00445
Category: Congenital malformation

Osteoarthritis with mild chondrodysplasia (OSCDP) is characterized by a progressive degeneration of the articular cartilages of joints with mild spinal chondrodysplasia due to the mutation of type II procollagen (COL2A1).

[Genes]
COL2A1 (collagen type II alpha 1 chain)

[Pathways]
Integrin signaling (hsa04518)
Focal adhesion (hsa04510)
PI3K-Akt signaling pathway (hsa04151)
ECM-receptor interaction (hsa04512)

[Networks]
Integrin signaling (nt06548)

[Parent group]
Type II collagenopathies

[Classification]
Human diseases in ICD-11 classification > 20 Developmental anomalies > Multiple developmental anomalies or syndromes > LD24  Syndromes with skeletal anomalies as a major feature
Pathway-based classification of diseases > Cellular processes > nt06548  Integrin signaling

[Cross-references]
ICD-11: LD24.3
MeSH: C565740
OMIM: 604864

[References]
Mier RJ et al. Osteoarthritis in children associated with a mutation in the type II procollagen gene (COL2A1). Mol Genet Metab 74:338-41 (2001) PMID:11708863 [description, gene]
Knowlton RG et al. Genetic linkage of a polymorphism in the type II procollagen gene (COL2A1) to primary osteoarthritis associated with mild chondrodysplasia. N Engl J Med 322:526-30 (1990) PMID:2300123
